# ITIH2
Organism: Homo sapiens
Protein name: Inter-alpha-trypsin inhibitor heavy chain H2

Receptors in cell-cell communication lists:
1. FCER1A (High affinity immunoglobulin epsilon receptor subunit alpha): listed by Baccin 2019 (via LIANA), CellTalkDB, Cellinker (via LIANA), EMBRACE (via LIANA), LIANA consensus, LRdb, NicheNet v2, OmniPath ligrecextra, Ramilowski 2015, iTALK; literature supported; PMID 10917520